Pathway figure: Molecular signaling altered in Fragile X syndrome
Paper: Learning and behavioral deficits associated with the absence of the fragile X mental retardation protein: what a fly and mouse model can teach us. Ana Rita Santos, et al. Learn Mem. 2014 Oct;21(10):543-555. PMC4175497, Figure 1
Automatic matches of the figure's words to Homo sapiens gene names (unchecked): ACHE, MAP1B, GSK3B, ARC, APP, MMP9

Caption: Molecular signaling altered in Fragile X syndrome. In the absence of FMRP protein translation is enhanced and several proteins encoded by FMRP targets such as APP, STEP, MAP1B, ARC, CaMKIIα, and others are up-regulated. In addition, many receptors are deregulated in FXS. Therefore, to normalize the observed behavioral phenotypes, several drugs have been used—in fly, animal models, and affected patients—to correct or revert some of the abnormalities. Among them: mGluR5 antagonists (MPEP, Fenobam, AFQ056, STX107, Acamprosate, RO491752, CTEP, LY341495, MPPG, and MTPG), agonists of the GABAergic pathway (Asbaclofen, Ganaxolene, and Acamprosate) and AMPAR signaling (CX516), antagonist of the cholinergic pathway (Donepezil), among others. Studies using fly and animal models have shown that targeting specific molecules/pathways corrected some defects and this information may be used to develop nontoxic drugs (denoted by the dashed line), such as ERK, PAK, and PKC inhibitors.
